Organism: Homo sapiens

Regulation collected from pathway and interaction resources:
AR (Androgen receptor) regulates transcription of [this gene product] [HTRIdb; PMID 20610535]
FOXP3 (Forkhead box protein P3) regulates transcription of [this gene product] [HTRIdb; PMID 20554955]
Binding partners, no direction known: ATG16L1 [HINT, HuRI, IntAct; PMID 18448665, 33961781, 32296183]; RABAC1 [HPRD, IntAct, SPIKE; PMID 16189514, 19060904]; RTN3 [HPRD, SPIKE; PMID 16189514]; RTN4 [HPRD, SPIKE; PMID 16189514]

Intercellular roles and location: intracellular, plasma membrane

Target: RAB33A
Identifier: Q14088
Protein name: Ras-related protein Rab-33A